# DeoR regulon

Organism: Shewanella putrefaciens CN-32
Source: RegPrecise 3
Regulator type: Transcription factor
Regulation mode: activator
Size: 2 genes in 1 operons
Method: comparative genomics reconstruction; positions are relative to the first gene's start codon

Regulated operons:
Operon deoD-deoT
  Site: TCCGGACTTTAGTCCTAA at -73 (score 6)
  deoD (Sputcn32_1657): Purine nucleoside phosphorylase (EC 2.4.2.1)
  deoT (Sputcn32_1658): Predicted purine nucleoside transporter, MFS superfamily

Biological process: Nucleoside utilization
Regulator family: CRP
Regulator locus tag: Sputcn32_1659
Regulog: DeoR - Shewanellaceae
